TUBA8 (tubulin, alpha 8)
Signalling relations curated in SPIKE. Organism: Homo sapiens.

- Member of: Tubulin alpha (family)
- Interacts with: IKBKG (Y2H) [PMID 14743216, 17145710]; SIAH1 (IP) [PMID 16713569]